Ligand: Glutamate (made or released through SLC1A2+GLS)
Organism: Homo sapiens

Receptors in cell-cell communication lists:
1. GRIA1 (Glutamate receptor 1): listed by CellPhoneDB v5; Signaling by Glutamate; ligand-receptor
2. GRIA2 (Glutamate receptor 2): listed by CellPhoneDB v5; Signaling by Glutamate; ligand-receptor
3. GRIA3 (Glutamate receptor 3): listed by CellPhoneDB v5; Signaling by Glutamate; ligand-receptor
4. GRIA4 (Glutamate receptor 4): listed by CellPhoneDB v5; Signaling by Glutamate; ligand-receptor
5. GRIK1 (Glutamate receptor ionotropic, kainate 1): listed by CellPhoneDB v5; Signaling by Glutamate; ligand-receptor
6. GRIK1+GRIK4: listed by CellPhoneDB v5; Signaling by Glutamate; ligand-receptor
7. GRIK1+GRIK5: listed by CellPhoneDB v5; Signaling by Glutamate; ligand-receptor
8. GRIK2 (Glutamate receptor ionotropic, kainate 2): listed by CellPhoneDB v5; Signaling by Glutamate; ligand-receptor
9. GRIK2+GRIK4: listed by CellPhoneDB v5; Signaling by Glutamate; ligand-receptor
10. GRIK2+GRIK5: listed by CellPhoneDB v5; Signaling by Glutamate; ligand-receptor
11. GRIK3 (Glutamate receptor ionotropic, kainate 3): listed by CellPhoneDB v5; Signaling by Glutamate; ligand-receptor
12. GRIK3+GRIK4: listed by CellPhoneDB v5; Signaling by Glutamate; ligand-receptor
13. GRIK3+GRIK5: listed by CellPhoneDB v5; Signaling by Glutamate; ligand-receptor
14. GRIN1+GRIN2A: listed by CellPhoneDB v5; Signaling by Glutamate; ligand-receptor
15. GRIN1+GRIN2B: listed by CellPhoneDB v5; Signaling by Glutamate; ligand-receptor
16. GRIN1+GRIN2C: listed by CellPhoneDB v5; Signaling by Glutamate; ligand-receptor
17. GRIN1+GRIN2D: listed by CellPhoneDB v5; Signaling by Glutamate; ligand-receptor
18. GRM1 (Metabotropic glutamate receptor 1): listed by CellPhoneDB v5; Signaling by Glutamate; ligand-receptor
19. GRM2 (Metabotropic glutamate receptor 2): listed by CellPhoneDB v5; Signaling by Glutamate; ligand-receptor
20. GRM3 (Metabotropic glutamate receptor 3): listed by CellPhoneDB v5; Signaling by Glutamate; ligand-receptor
21. GRM4 (Metabotropic glutamate receptor 4): listed by CellPhoneDB v5; Signaling by Glutamate; ligand-receptor
22. GRM5 (Metabotropic glutamate receptor 5): listed by CellPhoneDB v5; Signaling by Glutamate; ligand-receptor
23. GRM6 (Metabotropic glutamate receptor 6): listed by CellPhoneDB v5; Signaling by Glutamate; ligand-receptor
24. GRM7 (Metabotropic glutamate receptor 7): listed by CellPhoneDB v5; Signaling by Glutamate; ligand-receptor
25. GRM8 (Metabotropic glutamate receptor 8): listed by CellPhoneDB v5; Signaling by Glutamate; ligand-receptor